Organism: Cytospora mali (Apple Valsa canker fungus) (Valsa mali)

Member: Acyl-CoA ligase NRPS14, gene NRPS14, UniProt A0A194VTS2, EC 6.2.1.-
  Function: Acyl-CoA ligase; part of the biosynthetic gene cluster 14 that mediates the production of a yet unidentified mycotoxin that contributes to virulence.
  Evidence for the pathway: experimental (PMID:33250871)

Pathway: Secondary metabolite biosynthesis in Cytospora mali (Apple Valsa canker fungus) (Valsa mali).
